MoR catalytic cycles for its FeCN and Cyt c reductase activities
Recombinant Expression of Molybdenum Reductase Fragments of Plant Nitrate Reductase at High  Levels in Pichia pastoris. Jeffrey A. Mertens, et al. Plant Physiol. 2000 Jun;123(2):743-756. PMC59042, F8

MoR catalytic cycles for its FeCN and Cyt c reductase activities. A, FeCN reductase reaction of MoR. B, Cyt c reductase reaction of MoR. MoR is represented by the bar and its cofactors with their redox state shown for each reaction step. Note that the heme-Fe of MoR remains oxidized during the FeCN reductase reaction. The numbering of the rate constants is based on the Cyt c reductase reaction since it has more steps. The inner cycle where NAD+ remains bound to the enzyme during oxidation by the electron acceptor is probably the preferred pathway. Thus, the rate constants in the outer cycle, which are for events also taking place in the inner cycle, are shown with corresponding primed rate constants. At the end of the outer cycle, MoR is fully oxidized and the enzyme is ready to begin another cycle, which is shown by circling the MoR representation to simplify the graphic.
